MNXR171187: reaction in the MetaNetX namespace

Reaction: H(+) (MNXM1) + NADPH (MNXM738702) + 1-O-(1Z-hexadecenyl)-2-(5-oxopentanoyl)-sn-glycero-3-phosphocholine (MNXM746837) = NADP(+) (MNXM5) + 1-O-(1Z-hexadecenyl)-2-(5-hydroxypentanoyl)-sn-glycero-3-phosphocholine (MNXM746838)
Mass and charge balanced.

The same reaction in each source database:
- Rhea 58768: 1-O-(1Z-hexadecenyl)-2-(5-oxopentanoyl)-sn-glycero-3-phosphocholine + NADPH + H(+) = 1-O-(1Z-hexadecenyl)-2-(5-hydroxypentanoyl)-sn-glycero-3-phosphocholine + NADP(+)
